cobaltous chloride
Oncorhynchus mykiss, Comparative Toxicogenomics Database, MeSH C018021

Cobaltous chloride results in decreased expression of mRNA:
- GH1, IGF1, IGF2 (PMID 21167956)
